Data on one enzyme class from the literature (BRENDA) (part 10 of 19)
Reaction: specific for a P1 residue that is hydrophobic, and P1' variable, but often Pro

Ki (continued):
- 0.000000347 mM for (5S)-N-[(2S,3R)-4-[(1,3-benzodioxol-5-ylsulfonyl)(2-methylpropyl)amino]-3-hydroxy-1-phenylbutan-2-yl]-3-(2,4-difluorophenyl)-2-oxo-1,3-oxazolidine-5-carboxamide (wild type enzyme, in 0.1 M sodium acetate, 1 M sodium chloride, 1 mM EDTA, 1 mM dithiothreitol, 2% (v/v) DMSO, and 1 mg/ml bovine serum albumin, at pH 4.7 and 22°C); Human immunodeficiency virus 1 [Ali 2010]
- 0.000000359 mM for amprenavir; Human immunodeficiency virus 1 [Mimoto 2008]
- 0.00000037 mM for (3R)-N-[(1S,2R)-1-benzyl-2-hydroxy-3-[[(4-methoxyphenyl)sulfonyl](2-methylpropyl)amino]propyl]-3-hydroxypentanamide; Human immunodeficiency virus 1 [Altman 2008a]
- 0.00000038 mM for (2S)-1-[(2S,4R)-4-benzyl-2-hydroxy-5-[[(1R,2R)-2-hydroxy-2,3-dihydro-1H-inden-1-yl]amino]-5-oxopentyl]-N-tert-butyl-4-(pyridin-3-ylmethyl)piperazine-2-carboxamide; Human immunodeficiency virus 1 [Gohda 2006]
- 0.000000385 mM for (5S)-N-[(2S,3R)-4-[[(4-aminophenyl)sulfonyl](2-methylpropyl)amino]-3-hydroxy-1-phenylbutan-2-yl]-3-(2,4-difluorophenyl)-2-oxo-1,3-oxazolidine-5-carboxamide (wild type enzyme, in 0.1 M sodium acetate, 1 M sodium chloride, 1 mM EDTA, 1 mM dithiothreitol, 2% (v/v) DMSO, and 1 mg/ml bovine serum albumin, at pH 4.7 and 22°C); Human immunodeficiency virus 1 [Ali 2010]
- 0.00000039 mM for amprenavir (wild type enzyme, at pH 5.0 and 20°C); Human immunodeficiency virus 1 [Gerlits 2017]
- 0.0000004 mM for amprenavir (HIV-1 subtype B protease); Human immunodeficiency virus 1 [Coman 2008]
- 0.0000004 mM for tipranavir (HIV-1 subtype B protease); Human immunodeficiency virus 1 [Coman 2008]
- 0.00000042 mM for 4,7-dibenzyl-5,6-dihydroxy-1,3-bis(3-iodobenzyl)-1,3-diazepan-2-one; Human immunodeficiency virus 1 [Khedkar 2010]
- 0.00000042 mM for darunavir (wild-type, pH 5.6, 26°C); Human immunodeficiency virus 1 [Liu 2008]
- 0.000000448 mM for (5S)-N-[(2S,3R)-4-[[(4-aminophenyl)sulfonyl](2-methylpropyl)amino]-3-hydroxy-1-phenylbutan-2-yl]-3-(4-fluorophenyl)-2-oxo-1,3-oxazolidine-5-carboxamide (wild type enzyme, in 0.1 M sodium acetate, 1 M sodium chloride, 1 mM EDTA, 1 mM dithiothreitol, 2% (v/v) DMSO, and 1 mg/ml bovine serum albumin, at pH 4.7 and 22°C); Human immunodeficiency virus 1 [Ali 2010]
- 0.00000046 mM for ritonavir (D30N/L63P/N88D mutant protein); Human immunodeficiency virus 1 [Nalam 2010]
- 0.00000048 mM for atazanavir; Human immunodeficiency virus 1 [Blackburn 2009]
- 0.00000049 mM for atazanavir (L10I/L63P/A71V/G73S/I84V/L90M mutant protein); Human immunodeficiency virus 1 [Nalam 2010]
- 0.00000049 mM for indinavir (wild-type); Human immunodeficiency virus 1 [Mosebi 2008]
- 0.0000005 mM for AG1776 (pH 4.7, 37°C, recombinant V6 mutant M46I); Human immunodeficiency virus 1 [Clemente 2004]
- 0.0000005 mM for atazanavir (wild-type protein); Human immunodeficiency virus 1 [Mahalingam 2010]
- 0.0000005 mM for ritonavir (wild-type); Human immunodeficiency virus 1 [Mosebi 2008]
- 0.00000052 mM for nelfinavir (wild-type); Human immunodeficiency virus 1 [Mosebi 2008]
- 0.00000054 mM for indinavir (pH 5.0, 25°C, wild-type enzyme); Human immunodeficiency virus 1 [Liu 2005]
- 0.00000055 mM for AG1776 (pH 4.7, 37°C, recombinant V6 mutant I84V); Human immunodeficiency virus 1 [Clemente 2004]
- 0.00000055 mM for indinavir (pH 5.0, 25°C, mutant G73S); Human immunodeficiency virus 1 [Liu 2005]
- 0.00000058 mM for N1-[1-Benzyl-3-(2-tert-butylcarbamoyl-pyrrolidin-1-yl)-2-methoxy-3-oxo-propyl]-2-[2-(naphthalen-1-yloxy)-acetylamino]-succinamide; Human immunodeficiency virus 1 [Vacca 1994]
- 0.00000058 mM for saquinavir (wild-type, pH 5.6, 26°C); Human immunodeficiency virus 1 [Liu 2008]
- 0.00000059 mM for (5S)-N-[(2S,3R)-4-[(1,3-benzodioxol-5-ylsulfonyl)(2-methylpropyl)amino]-3-hydroxy-1-phenylbutan-2-yl]-2-oxo-3-[3-(trifluoromethyl)phenyl]-1,3-oxazolidine-5-carboxamide (D30N/L63P/N88D mutant protein); Human immunodeficiency virus 1 [Nalam 2010]
- 0.0000006 mM for 2-[2-[5-[2-(2-amino-propionylamino)-propionylamino]-4-hydroxy-2,6-diphenyl-hexanoylamino]-3-methyl-butyrylamino]-3-methyl-butyric acid methyl ester; Human immunodeficiency virus 1 [Ringe 1994]
- 0.0000006 mM for amprenavir; Human immunodeficiency virus 1 [Specker 2006]
- 0.0000006 mM for N2-[(2S)-2-[(3R)-5-[(1S)-1-(L-alanylamino)ethyl]-3-benzyl-2,3,6,7-tetrahydro-1H-azepin-1-yl]propanoyl]-N-[(1S,2S,4R)-1-benzyl-2-hydroxy-4-[5-(2-methylpropanoyl)-1H-imidazol-2-yl]-5-phenylpentyl]-L-valinamide; Human immunodeficiency virus 1 [Gohda 2006]
- 0.0000006 mM for saquinavir (pH 5.0, 37°C, mutant enzyme G48V); Human immunodeficiency virus 1 [Ermolieff 1997]
- 0.00000062 mM for (2S)-N-[(1S,2R)-1-benzyl-2-hydroxy-3-[[(4-methoxyphenyl)sulfonyl][(2S)-2-methylbutyl]amino]propyl]-2-hydroxy-3-methylbutanamide; Human immunodeficiency virus 1 [Altman 2008a]
- 0.00000062 mM for saquinavir (wild-type); Human immunodeficiency virus 1 [Mosebi 2008]
- 0.00000065 mM for (3aR,5r,6aS)-tetrahydro-3aH-cyclopenta[d][1,3]dioxol-5-yl [(2S,3S)-4-[(4R)-5,5-dimethyl-4-[(2-methylbenzyl)carbamoyl]-1,3-thiazolidin-3-yl]-3-hydroxy-4-oxo-1-phenylbutan-2-yl]carbamate; Human immunodeficiency virus 1 [Ghosh 2010]
- 0.00000066 mM for JG365; Human immunodeficiency virus 1 [Vacca 1994]
- 0.0000007 mM for (3R)-N-[(1S,2R)-3-[(1,3-benzothiazol-6-ylsulfonyl)(pentyl)amino]-1-benzyl-2-hydroxypropyl]-3-hydroxypentanamide; Human immunodeficiency virus 1 [Altman 2008a]
- 0.0000007 mM for ritonavir; Human immunodeficiency virus 1 [Blackburn 2009]
- 0.0000007 mM for ritonavir (pH 4.7, 37°C, recombinant LAI wild-type enzyme); Human immunodeficiency virus 1 [Clemente 2004]
- 0.00000072 mM for (5S)-3-(3-acetylphenyl)-N-[(2S,3R)-4-[(1,3-benzodioxol-5-ylsulfonyl)(2-methylpropyl)amino]-3-hydroxy-1-phenylbutan-2-yl]-2-oxo-1,3-oxazolidine-5-carboxamide (L10I/G48V/I54V/L63P/V82A mutant protein); Human immunodeficiency virus 1 [Nalam 2010]
- 0.000000724 mM for N-[(2S,3R)-4-[(1,3-benzothiazol-6-ylsulfonyl)(2-methylpropyl)amino]-3-hydroxy-1-phenylbutan-2-yl]-3-hydroxybenzamide (I50V/A71V mutant protein); Human immunodeficiency virus 1 [Nalam 2010]
- 0.000000724 mM for N-[(2S,3R)-4-[(1,3-benzothiazol-6-ylsulfonyl)[(2S)-2-methylbutyl]amino]-3-hydroxy-1-phenylbutan-2-yl]-3-hydroxybenzamide (L10I/G48V/I54V/L63P/V82A mutant protein); Human immunodeficiency virus 1 [Nalam 2010]
- 0.00000073 mM for indinavir (D30N/L63P/N88D mutant protein); Human immunodeficiency virus 1 [Nalam 2010]
- 0.000000739 mM for compound J; Human immunodeficiency virus 1 [Mimoto 2008]
- 0.00000075 mM for (S)-N-(2,6-dimethylbenzyl)-3-[(2S,3S)-2-hydroxy-3-(3-amino-2-chlorobenzoyl)amino-4-(3-methoxyphenyl)-butanoyl]-3,3-dimethylpyrrolidine-2-carboxamide; Human immunodeficiency virus 1 [Mimoto 2008]
- 0.00000078 mM for (5R)-1,3-dioxepan-5-yl [(2S,3S)-4-[(4R)-5,5-dimethyl-4-[(2-methylbenzyl)carbamoyl]-1,3-thiazolidin-3-yl]-3-hydroxy-4-oxo-1-phenylbutan-2-yl]carbamate; Human immunodeficiency virus 1 [Ghosh 2010]
- 0.00000078 mM for (5S)-3-(4-acetylphenyl)-N-[(2S,3R)-3-hydroxy-4-[[(4-methoxyphenyl)sulfonyl](2-methylpropyl)amino]-1-phenylbutan-2-yl]-2-oxo-1,3-oxazolidine-5-carboxamide (L10I/G48V/I54V/L63P/V82A mutant protein); Human immunodeficiency virus 1 [Nalam 2010]
- 0.00000079 mM for N-[(1S,2R)-1-benzyl-2-hydroxy-3-[[(4-methoxyphenyl)sulfonyl](pentyl)amino]propyl]cyclopropane-1,1-dicarboxamide; Human immunodeficiency virus 1 [Altman 2008a]
- 0.0000008 mM for ritonavir (wild-type protein); Human immunodeficiency virus 1 [Mahalingam 2010]
- 0.000000804 mM for (S)-N-(2,6-dimethylbenzyl)-3-[(2S,3S)-2-hydroxy-3-(3-amino-2-chlorobenzoyl)amino-4-(4-methoxyphenyl)-butanoyl]-3,3-dimethylpyrrolidine-2-carboxamide; Human immunodeficiency virus 1 [Mimoto 2008]
- 0.00000082 mM for (2S)-N-[(1S,2R)-3-[(1,3-benzothiazol-6-ylsulfonyl)(pentyl)amino]-1-benzyl-2-hydroxypropyl]-2,3-dimethylbutanamide; Human immunodeficiency virus 1 [Altman 2008a]
- 0.00000084 mM for N-[(2S,3R)-3-hydroxy-4-[[(4-methoxyphenyl)sulfonyl][(2S)-2-methylbutyl]amino]-1-phenylbutan-2-yl]-4-oxohexanamide (D30N/L63P/N88D mutant protein); Human immunodeficiency virus 1 [Nalam 2010]
- 0.00000085 mM for (3R,3aS,6aR)-hexahydrofuro[2,3-b]furan-3-yl(2S,3R)-3-hydroxy-4-(4-methoxy-N-(((S)-5-oxopyrrolidin-2-yl)methyl)phenylsulfonamido)-1-phenylbutan-2-yl-carbamate; Human immunodeficiency virus 1 [Ghosh 2009]
- 0.00000085 mM for (3R,3aS,6aR)-hexahydrofuro[2,3-b]furan-3-yl-(2S,3R)-4-(4-amino-N-(((R)-5-oxopyrrolidin-2-yl)methyl)phenylsulfonamido)-3-hydroxy-1-phenylbutan-2-ylcarbamate; Human immunodeficiency virus 1 [Ghosh 2009]
- 0.00000086 mM for (3R)-N-[(1S,2R)-1-benzyl-2-hydroxy-3-[[(4-methoxyphenyl)sulfonyl](pentyl)amino]propyl]-3-hydroxypentanamide; Human immunodeficiency virus 1 [Altman 2008a]
- 0.000000861 mM for (S)-N-(2,6-dimethylbenzyl)-3-[(2S,3S)-2-hydroxy-3-(3-amino-2-chlorobenzoyl)amino-4-(4-ethoxyphenyl)-butanoyl]-3,3-dimethylpyrrolidine-2-carboxamide; Human immunodeficiency virus 1 [Mimoto 2008]
- 0.00000088 mM for (2S)-N-[(2S,3R)-4-[(1,3-benzothiazol-6-ylsulfonyl)[(2S)-2-methylbutyl]amino]-3-hydroxy-1-phenylbutan-2-yl]-2-hydroxy-3-methylbutanamide (D30N/L63P/N88D mutant protein); Human immunodeficiency virus 1 [Nalam 2010]
- 0.00000089 mM for 4,7-dibenzyl-1,3-bis(3-chlorobenzyl)-5,6-dihydroxy-1,3-diazepan-2-one; Human immunodeficiency virus 1 [Khedkar 2010]
- 0.0000009 mM for lopinavir (L10I/L63P/A71V/G73S/I84V/L90M mutant protein); Human immunodeficiency virus 1 [Nalam 2010]
- 0.0000009 mM for nelfinavir (mutant V82A); Human immunodeficiency virus 1 [Mosebi 2008]
- 0.000000931 mM for nelfinavir; Human immunodeficiency virus 1 [Mimoto 2008]
- 0.00000097 mM for saquinavir (mutant V82A); Human immunodeficiency virus 1 [Mosebi 2008]
- 0.000001 mM for (5S)-3-(4-acetylphenyl)-N-[(2S,3R)-3-hydroxy-4-[[(4-methoxyphenyl)sulfonyl](2-methylpropyl)amino]-1-phenylbutan-2-yl]-2-oxo-1,3-oxazolidine-5-carboxamide (I50V/A71V mutant protein); Human immunodeficiency virus 1 [Nalam 2010]
- 0.000001 mM for (5S)-N-[(2S,3R)-3-hydroxy-4-[[(4-methoxyphenyl)sulfonyl](2-methylpropyl)amino]-1-phenylbutan-2-yl]-2-oxo-3-[3-(trifluoromethyl)phenyl]-1,3-oxazolidine-5-carboxamide (L10I/G48V/I54V/L63P/V82A mutant protein); Human immunodeficiency virus 1 [Nalam 2010]
- 0.000001 mM for [1-(1-Benzyl-3-benzylcarbamoyl-3,3-difluoro-2-oxo-propylcarbamoyl)-2-methyl-propyl]-carbamic acid benzyl ester; Human immunodeficiency virus 1 [Vacca 1994]
- 0.000001 mM for amprenavir (mutant enzyme V32I/I47V/V82I, at pH 4.0 and 28°C); Human immunodeficiency virus 1 [Gerlits 2017]
- 0.000001 mM for methyl (S)-1-(2-((S)-3-benzyl-4-((S)-3,3-dimethyl-1-(methylamino)-1-oxobutan-2-ylamino)-3-hydroxy-4-oxobutyl)-2-(4-(pyridin-3-yl)benzyl)hydrazinyl)-3,3-dimethyl-1-oxobutan-2-ylcarbamate (wild-type protein); Human immunodeficiency virus 1 [Mahalingam 2010]
- 0.000001 mM for saquinavir (D30N/L63P/N88D mutant protein); Human immunodeficiency virus 1 [Nalam 2010]
- 0.000001 mM for UIC-94017 (pH 5.0, mutant Q7K/L33I/L63I/C67A/C95A); Human immunodeficiency virus 1 [Tie 2004]
- 0.00000101 mM for (3R,3aS,6aR)-hexahydrofuro[2,3-b]furan-3-yl [(2S,3S)-4-[(4R)-4-[(4-amino-2-methylbenzyl)carbamoyl]-5,5-dimethyl-1,3-thiazolidin-3-yl]-3-hydroxy-4-oxo-1-phenylbutan-2-yl]carbamate; Human immunodeficiency virus 1 [Ghosh 2010]
- 0.00000108 mM for N-[(2S,3R)-4-[(1,3-benzothiazol-6-ylsulfonyl)(2-methylpropyl)amino]-3-hydroxy-1-phenylbutan-2-yl]-3-hydroxybenzamide (L10I/G48V/I54V/L63P/V82A mutant protein); Human immunodeficiency virus 1 [Nalam 2010]
- 0.00000108 mM for ritonavir (mutant V82A); Human immunodeficiency virus 1 [Mosebi 2008]
- 0.0000011 mM for (2S)-N-[(2S,3R)-4-[(1,3-benzothiazol-6-ylsulfonyl)[(2S)-2-methylbutyl]amino]-3-hydroxy-1-phenylbutan-2-yl]-2-hydroxy-3-methylbutanamide (L10I/G48V/I54V/L63P/V82A mutant protein); Human immunodeficiency virus 1 [Nalam 2010]
- 0.0000011 mM for darunavir (wild-type protein); Human immunodeficiency virus 1 [Mahalingam 2010]
- 0.0000011 mM for methyl (S)-1-(2-((S)-3-benzyl-4-((S)-3,3-dimethyl-1-(methylamino)-1-oxobutan-2-ylamino)-3-hydroxy-4-oxobutyl)-2-(4-(pyridin-2-yl)benzyl)hydrazinyl)-3,3-dimethyl-1-oxobutan-2-ylcarbamate (wild-type protein); Human immunodeficiency virus 1 [Mahalingam 2010]
- 0.0000012 mM for ((S)-1-[N'-[(S)-3-hydroxy-3-((1S,2R)-2-hydroxy-indan-1-ylcarbamoyl)-4-phenyl-butyl]-N'-(4-pyridin-3-yl-benzyl)-hydrazinocarbonyl]-2,2-dimethyl-propyl)-carbamic acid methyl ester (wild-type protein); Human immunodeficiency virus 1 [Mahalingam 2010]
- 0.0000012 mM for 2-[2-[5-[2-(2-amino-propionylamino)-propionylamino]-4-hydroxy-6-phenyl-2-propyl-hexanoylamino]-3-methyl-butyrylamino]-3-methyl-butyric acid methyl ester; Human immunodeficiency virus 1 [Ringe 1994]
- 0.0000012 mM for indinavir (mutant V82A); Human immunodeficiency virus 1 [Mosebi 2008]
- 0.0000012 mM for nelfinavir; Human immunodeficiency virus 1 [Blackburn 2009]
- 0.0000012 mM for nelfinavir (pH 4.7, 37°C, recombinant LAI wild-type enzyme); Human immunodeficiency virus 1 [Clemente 2004]
- 0.00000121 mM for (5S)-N-[(2S,3R)-4-[(1,3-benzothiazol-6-ylsulfonyl)(2-methylpropyl)amino]-3-hydroxy-1-phenylbutan-2-yl]-2-oxo-3-phenyl-1,3-oxazolidine-5-carboxamide (mutant enzyme L10I/L63P/A71V/G73S/I84V/L90M, in 0.1 M sodium acetate, 1 M sodium chloride, 1 mM EDTA, 1 mM dithiothreitol, 2% (v/v) DMSO, and 1 mg/ml bovine serum albumin, at pH 4.7 and 22°C); Human immunodeficiency virus 1 [Ali 2010]
- 0.00000127 mM for 4-amino-N-[(2R,3S)-3-{[(aminooxy)carbonyl]amino}-2-hydroxy-4-phenylbutyl]-N-{[(2S)-5-oxopyrrolidin-2-yl]methyl}benzenesulfonamide; Human immunodeficiency virus 1 [Ghosh 2009]
- 0.0000013 mM for (2S)-N-[(2S,3R)-4-[(1,3-benzothiazol-6-ylsulfonyl)[(2S)-2-methylbutyl]amino]-3-hydroxy-1-phenylbutan-2-yl]-2-hydroxy-3-methylbutanamide (I50V/A71V mutant protein); Human immunodeficiency virus 1 [Nalam 2010]
- 0.0000013 mM for (2S,3S,4S,5S)-2,5-bis[N-[N-[[N-methyl-N-(2-pyridinylmethyl)amino]carbonyl]valinyl] amino]-1,6-diphenylhexane-3,4-diol (native enzyme); Human immunodeficiency virus 1 [Clemente 2008]
- 0.0000013 mM for 4,7-dibenzyl-1,3-bis(cyclobutylmethyl)-5,6-dihydroxy-1,3-diazepan-2-one; Human immunodeficiency virus 1 [Khedkar 2010]
- 0.0000013 mM for saquinavir; Human immunodeficiency virus 1 [Blackburn 2009]
- 0.0000013 mM for UIC-94017 (pH 5.0, mutant V82A); Human immunodeficiency virus 1 [Tie 2004]
- 0.0000014 mM for (5S)-3-(3-acetylphenyl)-N-[(2S,3R)-3-hydroxy-4-[[(4-methoxyphenyl)sulfonyl](2-methylpropyl)amino]-1-phenylbutan-2-yl]-2-oxo-1,3-oxazolidine-5-carboxamide (I50V/A71V mutant protein); Human immunodeficiency virus 1 [Nalam 2010]
- 0.0000014 mM for 4,7-dibenzyl-1,3-bis(3-bromobenzyl)-5,6-dihydroxy-1,3-diazepan-2-one; Human immunodeficiency virus 1 [Khedkar 2010]
- 0.0000014 mM for 4,7-dibenzyl-1,3-bis(4-fluorobenzyl)-5,6-dihydroxy-1,3-diazepan-2-one; Human immunodeficiency virus 1 [Khedkar 2010]
- 0.0000014 mM for 4,7-dibenzyl-1,3-dibutyl-5,6-dihydroxy-1,3-diazepan-2-one; Human immunodeficiency virus 1 [Khedkar 2010]
- 0.0000014 mM for amprenavir (L10I/L63P/A71V/G73S/I84V/L90M mutant protein); Human immunodeficiency virus 1 [Nalam 2010]
- 0.0000014 mM for indinavir (pH 5.0, 25°C, mutant L24I); Human immunodeficiency virus 1 [Liu 2005]
- 0.0000014 mM for lopinavir (wild-type protein); Human immunodeficiency virus 1 [Mahalingam 2010]
- 0.0000014 mM for pepstatin A (about, pH 4.7); Human immunodeficiency virus 1 [Dunn 2004]
- 0.00000143 mM for (4aR,7aS)-octahydrocyclopenta[b]pyran-4-yl [(2S,3R)-3-hydroxy-4-{[(4-methoxyphenyl)sulfonyl](2-methylpropyl)amino}-1-phenylbutan-2-yl]carbamate (pH and temperature not specified in the publication); Human immunodeficiency virus 1 [Ghosh 2011]
- 0.00000147 mM for (5S)-N-[(2S,3R)-4-[(1,3-benzodioxol-5-ylsulfonyl)(2-methylpropyl)amino]-3-hydroxy-1-phenylbutan-2-yl]-3-(2-hydroxyphenyl)-2-oxo-1,3-oxazolidine-5-carboxamide (wild type enzyme, in 0.1 M sodium acetate, 1 M sodium chloride, 1 mM EDTA, 1 mM dithiothreitol, 2% (v/v) DMSO, and 1 mg/ml bovine serum albumin, at pH 4.7 and 22°C); Human immunodeficiency virus 1 [Ali 2010]
- 0.0000015 mM for N-[(1S,2R)-1-benzyl-2-hydroxy-3-[[(4-methoxyphenyl)sulfonyl](pentyl)amino]propyl]-3-hydroxybenzamide; Human immunodeficiency virus 1 [Altman 2008a]
- 0.0000015 mM for tert-butoxycarbonyl-Phe-psi[CH2CH2NH]-Phe-Glu-Phe-NH2 (wild-type enzyme); Human immunodeficiency virus 1 [Skalova 2006]
- 0.0000016 mM for 4,7-dibenzyl-5,6-dihydroxy-1,3-bis(3-methoxybenzyl)-1,3-diazepan-2-one; Human immunodeficiency virus 1 [Khedkar 2010]
- 0.0000016 mM for 4,7-dibenzyl-5,6-dihydroxy-1,3-dipentyl-1,3-diazepan-2-one; Human immunodeficiency virus 1 [Khedkar 2010]
- 0.0000016 mM for N-[(1S,2R)-3-[(1,3-benzothiazol-6-ylsulfonyl)(pentyl)amino]-1-benzyl-2-hydroxypropyl]-4-oxohexanamide; Human immunodeficiency virus 1 [Altman 2008a]
- 0.0000016 mM for saquinavir (mutant I54M, pH 5.6, 26°C); Human immunodeficiency virus 1 [Liu 2008]
- 0.00000169 mM for (5S)-3-(3-acetylphenyl)-N-[(2S,3R)-4-[(1,3-benzothiazol-6-ylsulfonyl)(2-methylpropyl)amino]-3-hydroxy-1-phenylbutan-2-yl]-2-oxo-1,3-oxazolidine-5-carboxamide (mutant enzyme L10I/L63P/A71V/G73S/I84V/L90M, in 0.1 M sodium acetate, 1 M sodium chloride, 1 mM EDTA, 1 mM dithiothreitol, 2% (v/v) DMSO, and 1 mg/ml bovine serum albumin, at pH 4.7 and 22°C); Human immunodeficiency virus 1 [Ali 2010]
- 0.0000017 mM for ((S)-1-(N'-[(S)-3-hydroxy-3-((1S,2R)-2-hydroxy-indan-1-ylcarbamoyl)-4-phenyl-butyl]-N'-[4-(1-methyl-1H-pyrazol-4-yl)-benzyl]-hydrazinocarbonyl)-2,2-dimethyl-propyl)-carbamic acid methyl ester (wild-type protein); Human immunodeficiency virus 1 [Mahalingam 2010]
- 0.0000017 mM for ((S)-1-[N'-[(S)-3-Hydroxy-3-((1S,2R)-2-hydroxy-indan-1-ylcarbamoyl)-4-phenyl-butyl]-N'-(4-pyridin-2-yl-benzyl)-hydrazinocarbonyl]-2,2-dimethyl-propyl)-carbamic acid methyl ester (wild-type protein); Human immunodeficiency virus 1 [Mahalingam 2010]
- 0.0000017 mM for methyl (S)-1-(2-((S)-3-benzyl-4-((S)-3,3-dimethyl-1-(methylamino)-1-oxobutan-2-ylamino)-3-hydroxy-4-oxobutyl)-2-(4-bromobenzyl)hydrazinyl)-3,3-dimethyl-1-oxobutan-2-ylcarbamate (wild-type protein); Human immunodeficiency virus 1 [Mahalingam 2010]
- 0.0000017 mM for nelfinavir (HIV-1 subtype B protease); Human immunodeficiency virus 1 [Coman 2008]
- 0.000001713 mM for N-[(2S,3R)-4-[(1,3-benzothiazol-6-ylsulfonyl)[(2S)-2-methylbutyl]amino]-3-hydroxy-1-phenylbutan-2-yl]-3-hydroxybenzamide (L10I/L63P/A71V/G73S/I84V/L90M mutant protein); Human immunodeficiency virus 1 [Nalam 2010]
- 0.00000174 mM for (5S)-N-[(2S,3R)-3-hydroxy-4-[[(4-methoxyphenyl)sulfonyl](2-methylpropyl)amino]-1-phenylbutan-2-yl]-3-[3-(methylsulfonyl)phenyl]-2-oxo-1,3-oxazolidine-5-carboxamide (mutant enzyme L10I/L63P/A71V/G73S/I84V/L90M, in 0.1 M sodium acetate, 1 M sodium chloride, 1 mM EDTA, 1 mM dithiothreitol, 2% (v/v) DMSO, and 1 mg/ml bovine serum albumin, at pH 4.7 and 22°C); Human immunodeficiency virus 1 [Ali 2010]
- 0.0000018 mM for ((S)-1-(N'-(4'-acetylamino-biphenyl-4-ylmethyl)-N'-[(S)-3-hydroxy-3-((1S,2R)-2-hydroxy-indan-1-ylcarbamoyl)-4-phenyl-butyl]-hydrazinocarbonyl)-2,2-dimethylpropyl)-carbamic acid methyl ester (wild-type protein); Human immunodeficiency virus 1 [Mahalingam 2010]
- 0.0000018 mM for 4,7-dibenzyl-5,6-dihydroxy-1,3-bis(3-methylbut-2-en-1-yl)-1,3-diazepan-2-one; Human immunodeficiency virus 1 [Khedkar 2010]
- 0.0000018 mM for indinavir (HIV-1 subtype B protease); Human immunodeficiency virus 1 [Coman 2008]
- 0.0000018 mM for N-[(2S,3R)-4-[(1,3-benzothiazol-6-ylsulfonyl)(2-methylpropyl)amino]-3-hydroxy-1-phenylbutan-2-yl]-3-hydroxybenzamide (L10I/L63P/A71V/G73S/I84V/L90M mutant protein); Human immunodeficiency virus 1 [Nalam 2010]
- 0.00000186 mM for (5S)-N-[(2S,3R)-4-[(1,3-benzothiazol-6-ylsulfonyl)(2-methylpropyl)amino]-3-hydroxy-1-phenylbutan-2-yl]-2-oxo-3-[2-(trifluoromethyl)phenyl]-1,3-oxazolidine-5-carboxamide (mutant enzyme L10I/L63P/A71V/G73S/I84V/L90M, in 0.1 M sodium acetate, 1 M sodium chloride, 1 mM EDTA, 1 mM dithiothreitol, 2% (v/v) DMSO, and 1 mg/ml bovine serum albumin, at pH 4.7 and 22°C); Human immunodeficiency virus 1 [Ali 2010]
- 0.0000019 mM for (2S)-N-[(1S,2R)-1-benzyl-2-hydroxy-3-[[(4-methoxyphenyl)sulfonyl](2-methylpropyl)amino]propyl]-2-hydroxy-3-methylbutanamide; Human immunodeficiency virus 1 [Altman 2008a]
- 0.0000019 mM for (5S)-3-(4-acetylphenyl)-N-[(2S,3R)-3-hydroxy-4-[[(4-methoxyphenyl)sulfonyl](2-methylpropyl)amino]-1-phenylbutan-2-yl]-2-oxo-1,3-oxazolidine-5-carboxamide (L10I/L63P/A71V/G73S/I84V/L90M mutant protein); Human immunodeficiency virus 1 [Nalam 2010]
- 0.00000192 mM for N-[(2S,3R)-4-[(1,3-benzothiazol-6-ylsulfonyl)[(2S)-2-methylbutyl]amino]-3-hydroxy-1-phenylbutan-2-yl]-3-hydroxybenzamide (I50V/A71V mutant protein); Human immunodeficiency virus 1 [Nalam 2010]
- 0.000002 mM for (3R,4aR,8aR)-N-tert-butyl-2-[(2R,3R)-2-hydroxy-3-[[(3-hydroxy-2-methylphenyl)carbonyl]amino]-4-(phenylsulfanyl)butyl]decahydroisoquinoline-3-carboxamide; Human immunodeficiency virus 1 [Gohda 2006]
- 0.000002 mM for Ace-T-I-Nle-r-Nle-Q-R (pH 5.0, 25°C, mutant L24I); Human immunodeficiency virus 1 [Liu 2005]
- 0.000002 mM for methyl (S)-1-(2-((S)-3-benzyl-4-((S)-3,3-dimethyl-1-(methylamino)-1-oxobutan-2-ylamino)-3-hydroxy-4-oxobutyl)-2-(4-(pyridin-4-yl)benzyl)hydrazinyl)-3,3-dimethyl-1-oxobutan-2-ylcarbamate (wild-type protein); Human immunodeficiency virus 1 [Mahalingam 2010]
- 0.00000203 mM for (3R,3aS,6aR)-hexahydrofuro[2,3-b]furan-3-yl [(2S,3S)-4-[(4R)-5,5-dimethyl-4-[(2-methylbenzyl)carbamoyl]-1,3-thiazolidin-3-yl]-3-hydroxy-4-oxo-1-phenylbutan-2-yl]carbamate; Human immunodeficiency virus 1 [Ghosh 2010]
- 0.00000204 mM for (5S)-3-(4-acetylphenyl)-N-[(2S,3R)-4-[(1,3-benzothiazol-6-ylsulfonyl)(2-methylpropyl)amino]-3-hydroxy-1-phenylbutan-2-yl]-2-oxo-1,3-oxazolidine-5-carboxamide (mutant enzyme L10I/L63P/A71V/G73S/I84V/L90M, in 0.1 M sodium acetate, 1 M sodium chloride, 1 mM EDTA, 1 mM dithiothreitol, 2% (v/v) DMSO, and 1 mg/ml bovine serum albumin, at pH 4.7 and 22°C); Human immunodeficiency virus 1 [Ali 2010]
- 0.0000021 mM for (5S)-N-[(2S,3R)-4-[(1,3-benzodioxol-5-ylsulfonyl)(2-methylpropyl)amino]-3-hydroxy-1-phenylbutan-2-yl]-2-oxo-3-[3-(trifluoromethyl)phenyl]-1,3-oxazolidine-5-carboxamide (L10I/G48V/I54V/L63P/V82A mutant protein); Human immunodeficiency virus 1 [Nalam 2010]
- 0.0000021 mM for 4,7-dibenzyl-1,3-bis(cyclopropylmethyl)-5,6-dihydroxy-1,3-diazepan-2-one; Human immunodeficiency virus 1 [Khedkar 2010]
- 0.00000212 mM for (5S)-N-[(2S,3R)-4-[(1,3-benzothiazol-6-ylsulfonyl)(2-methylpropyl)amino]-3-hydroxy-1-phenylbutan-2-yl]-3-(3-fluorophenyl)-2-oxo-1,3-oxazolidine-5-carboxamide (mutant enzyme L10I/L63P/A71V/G73S/I84V/L90M, in 0.1 M sodium acetate, 1 M sodium chloride, 1 mM EDTA, 1 mM dithiothreitol, 2% (v/v) DMSO, and 1 mg/ml bovine serum albumin, at pH 4.7 and 22°C); Human immunodeficiency virus 1 [Ali 2010]
- 0.0000022 mM for Ace-T-I-Nle-r-Nle-Q-R (pH 5.0, 25°C, wild-type enzyme); Human immunodeficiency virus 1 [Liu 2005]
- 0.0000022 mM for AG1776 (pH 4.7, 37°C, recombinant V6 mutant M46I/I84V); Human immunodeficiency virus 1 [Clemente 2004]
- 0.0000022 mM for darunavir (mutant I54M, pH 5.6, 26°C); Human immunodeficiency virus 1 [Liu 2008]
- 0.0000022 mM for saquinavir (HIV-1 subtype B protease); Human immunodeficiency virus 1 [Coman 2008]
- 0.0000023 mM for ((S)-1-(N'-benzyl-N'-[(S)-3-hydroxy-3-((1S,2R)-2-hydroxy-indan-1-ylcarbamoyl)-4-phenyl-butyl]-hydrazinocarbonyl)-2,2-dimethyl-propyl)-carbamic acid methyl ester (wild-type protein); Human immunodeficiency virus 1 [Mahalingam 2010]
- 0.0000023 mM for ((S)-1-[N'-[(S)-3-hydroxy-3-((1S,2R)-2-hydroxy-indan-1-ylcarbamoyl)-4-phenyl-butyl]-N'-(4-pyridin-4-yl-benzyl)-hydrazinocarbonyl]-2,2-dimethyl-propyl)-carbamic acid methyl ester (wild-type protein); Human immunodeficiency virus 1 [Mahalingam 2010]
- 0.0000023 mM for (2S,3S,4S,5S)-2,5-bis[N-[N-[[N-methyl-N-(2-pyridinylmethyl)amino]carbonyl]valinyl] amino]-6-cyclohexyl-1-phenylhexane-3,4-diol (native enzyme); Human immunodeficiency virus 1 [Clemente 2008]
- 0.0000023 mM for (5S)-3-(3-acetylphenyl)-N-[(2S,3R)-4-[(1,3-benzodioxol-5-ylsulfonyl)(2-methylpropyl)amino]-3-hydroxy-1-phenylbutan-2-yl]-2-oxo-1,3-oxazolidine-5-carboxamide (I50V/A71V mutant protein); Human immunodeficiency virus 1 [Nalam 2010]
- 0.0000023 mM for 3-[3-[2-[2-(isoquinolin-5-yloxy)-acetylamino]-3-methylsulfanyl-propionylamino]-2-methoxy-4-phenyl-butyryl]-5,5-dimethyl-thiazolidine-4-carboxylic acid tert-butylamide; Human immunodeficiency virus 1 [Vacca 1994]
- 0.00000245 mM for (5S)-N-[(2S,3R)-3-hydroxy-4-[[(4-methoxyphenyl)sulfonyl](2-methylpropyl)amino]-1-phenylbutan-2-yl]-2-oxo-3-[2-(trifluoromethyl)phenyl]-1,3-oxazolidine-5-carboxamide (mutant enzyme L10I/L63P/A71V/G73S/I84V/L90M, in 0.1 M sodium acetate, 1 M sodium chloride, 1 mM EDTA, 1 mM dithiothreitol, 2% (v/v) DMSO, and 1 mg/ml bovine serum albumin, at pH 4.7 and 22°C); Human immunodeficiency virus 1 [Ali 2010]
- 0.00000245 mM for (5S)-N-[(2S,3R)-4-[(1,3-benzothiazol-6-ylsulfonyl)(2-methylpropyl)amino]-3-hydroxy-1-phenylbutan-2-yl]-3-[3-(methylsulfonyl)phenyl]-2-oxo-1,3-oxazolidine-5-carboxamide (mutant enzyme L10I/L63P/A71V/G73S/I84V/L90M, in 0.1 M sodium acetate, 1 M sodium chloride, 1 mM EDTA, 1 mM dithiothreitol, 2% (v/v) DMSO, and 1 mg/ml bovine serum albumin, at pH 4.7 and 22°C); Human immunodeficiency virus 1 [Ali 2010]
- 0.0000025 mM for (2S)-N-[(1S,2R)-1-benzyl-2-hydroxy-3-[[(4-methoxyphenyl)sulfonyl](pentyl)amino]propyl]-2-hydroxy-3-methylbutanamide; Human immunodeficiency virus 1 [Altman 2008a]
- 0.0000025 mM for (3R,3aS,6aR)-hexahydrofuro[2,3-b]furan-3-yl [(2S,3R)-4-[(4R)-5,5-dimethyl-4-[(2-methylbenzyl)carbamoyl]-1,3-thiazolidin-3-yl]-3-hydroxy-1-phenylbutan-2-yl]carbamate; Human immunodeficiency virus 1 [Ghosh 2010]
- 0.0000025 mM for bis-[[N-(1S,2R)-2,3-dihydro-2-hydroxy-1H-inden-1-yl]-2S-phenyl-3-yl-propionamide] sulfoximine; Human immunodeficiency virus 1 [Lu 2010]
- 0.0000026 mM for saquinavir (HIV-1 subtype C protease); Human immunodeficiency virus 1 [Coman 2008]
- 0.00000268 mM for (5S)-3-(3-aminophenyl)-N-[(2S,3R)-3-hydroxy-4-[[(4-methoxyphenyl)sulfonyl](2-methylpropyl)amino]-1-phenylbutan-2-yl]-2-oxo-1,3-oxazolidine-5-carboxamide (mutant enzyme L10I/L63P/A71V/G73S/I84V/L90M, in 0.1 M sodium acetate, 1 M sodium chloride, 1 mM EDTA, 1 mM dithiothreitol, 2% (v/v) DMSO, and 1 mg/ml bovine serum albumin, at pH 4.7 and 22°C); Human immunodeficiency virus 1 [Ali 2010]
- 0.0000027 mM for nelfinavir (HIV-1 subtype C protease); Human immunodeficiency virus 1 [Coman 2008]
- 0.0000027 mM for saquinavir (pH 5.0, 37°C, mutant enzyme G48V); Human immunodeficiency virus 1 [Ermolieff 1997]
- 0.0000028 mM for ((S)-1-(N'-[4-(3,5-dimethyl-isoxazol-4-yl)-benzyl]-N'-[(S)-3-hydroxy-3-((1S,2R)-2-hydroxy-indan-1-ylcarbamoyl)-4-phenyl-butyl]-hydrazinocarbonyl)-2,2-dimethylpropyl)-carbamic acid methyl ester (wild-type protein); Human immunodeficiency virus 1 [Mahalingam 2010]
- 0.0000028 mM for 4,7-dibenzyl-5,6-dihydroxy-1,3-bis(3-nitrobenzyl)-1,3-diazepan-2-one; Human immunodeficiency virus 1 [Khedkar 2010]
- 0.0000028 mM for methyl [(2S)-1-[2-[(4R)-4-benzyl-4-hydroxy-5-[[(1S,2R)-2-hydroxy-2,3-dihydro-1H-inden-1-yl]amino]-5-oxopentyl]-2-[4-(pyridin-4-yl)benzyl]hydrazinyl]-3,3-dimethyl-1-oxobutan-2-yl]carbamate (wild-type protein); Human immunodeficiency virus 1 [Mahalingam 2010]
- 0.0000028 mM for ritonavir (L10I/L63P/A71V/G73S/I84V/L90M mutant protein); Human immunodeficiency virus 1 [Nalam 2010]
- 0.0000028 mM for SB-204,144; Human immunodeficiency virus 1 [Ringe 1994]
- 0.0000029 mM for ((S)-1-[N'-(4-bromo-benzyl)-N'-[(S)-3-hydroxy-3-((1S,2R)-2-hydroxy-indan-1-ylcarbamoyl)-4-phenyl-butyl]-hydrazinocarbonyl]-2,2-dimethyl-propyl)-carbamic acid methyl ester (wild-type protein); Human immunodeficiency virus 1 [Mahalingam 2010]
- 0.0000029 mM for methyl (S)-1-(2-((S)-3-benzyl-3-hydroxy-4-((S)-3-methyl-1-(methylamino)-1-oxobutan-2-ylamino)-4-oxobutyl)-2-(4-bromobenzyl)hydrazinyl)-3,3-dimethyl-1-oxobutan-2-ylcarbamate (wild-type protein); Human immunodeficiency virus 1 [Mahalingam 2010]
- 0.00000296 mM for (5S)-N-[(2S,3R)-4-[(1,3-benzothiazol-6-ylsulfonyl)(2-methylpropyl)amino]-3-hydroxy-1-phenylbutan-2-yl]-2-oxo-3-[3-(trifluoromethyl)phenyl]-1,3-oxazolidine-5-carboxamide (mutant enzyme L10I/L63P/A71V/G73S/I84V/L90M, in 0.1 M sodium acetate, 1 M sodium chloride, 1 mM EDTA, 1 mM dithiothreitol, 2% (v/v) DMSO, and 1 mg/ml bovine serum albumin, at pH 4.7 and 22°C); Human immunodeficiency virus 1 [Ali 2010]
- 0.000003 mM for (5S)-N-[(2S,3R)-4-[(1,3-benzothiazol-6-ylsulfonyl)(2-methylpropyl)amino]-3-hydroxy-1-phenylbutan-2-yl]-3-(4-fluorophenyl)-2-oxo-1,3-oxazolidine-5-carboxamide (mutant enzyme L10I/L63P/A71V/G73S/I84V/L90M, in 0.1 M sodium acetate, 1 M sodium chloride, 1 mM EDTA, 1 mM dithiothreitol, 2% (v/v) DMSO, and 1 mg/ml bovine serum albumin, at pH 4.7 and 22°C); Human immunodeficiency virus 1 [Ali 2010]
- 0.000003 mM for 1,3,4,7-tetrabenzyl-5,6-dihydroxy-1,3-diazepan-2-one; Human immunodeficiency virus 1 [Khedkar 2010]
- 0.000003 mM for 2-[2-[5-[2-(2-amino-propionylamino)-propionylamino]-4-hydroxy-2-methyl-6-phenyl-hexanoylamino]-3-methyl-butyrylamino]-3-methyl-butyric acid methyl ester; Human immunodeficiency virus 1 [Ringe 1994]
- 0.000003 mM for 4,7-dibenzyl-1,3-bis(3-fluorobenzyl)-5,6-dihydroxy-1,3-diazepan-2-one; Human immunodeficiency virus 1 [Khedkar 2010]
- 0.000003 mM for ritonavir (L10I/G48V/I54V/L63P/V82A mutant protein); Human immunodeficiency virus 1 [Nalam 2010]
- 0.000003 mM for ritonavir (pH 4.7, 37°C, recombinant V6 wild-type enzyme); Human immunodeficiency virus 1 [Clemente 2004]
- 0.0000031 mM for indinavir (pH 4.7, 37°C, recombinant LAI wild-type enzyme); Human immunodeficiency virus 1 [Clemente 2004]
- 0.0000032 mM for methyl (7S,10S,16S)-10-benzyl-13-(4-bromobenzyl)-10-hydroxy-7-isopropyl-17,17-dimethyl-6,9,15-trioxo-2-oxa-5,8,13,14-tetraazaoctadecan-16-ylcarbamate (wild-type protein); Human immunodeficiency virus 1 [Mahalingam 2010]
- 0.0000032 mM for UIC-94017 (pH 5.0, mutant I84V); Human immunodeficiency virus 1 [Tie 2004]
- 0.00000324 mM for amprenavir (mutant enzyme V32I/I47V/V82I, in 0.5 M potassium phosphate buffer, pH 5.6, containing 10% (v/v) glycerol, 2 mM EDTA, 10 mM dithiothreitol, 4 M NaCl, at 37°C); Human immunodeficiency virus 1 [Tie 2012]
- 0.0000033 mM for Ace-T-I-Nle-r-Nle-Q-R (pH 5.0, 25°C, mutant G73S); Human immunodeficiency virus 1 [Liu 2005]
- 0.0000033 mM for indinavir (HIV-1 subtype C protease); Human immunodeficiency virus 1 [Coman 2008]

Enzyme: EC 3.4.23.16: HIV-1 retropepsin.

References:
[Ringe 1994] Ringe, D. X-ray structures of retroviral proteases and their inhibitor-bound complexes (1994), Methods Enzymol., 241, 157-177.
[Vacca 1994] Vacca, J.P. Design of tight-binding inhibitors (1994), Methods Enzymol., 241, 311-334.
[Ermolieff 1997] Ermolieff, J.; Lin, X.; Tang, J. Kinetic properties of saquinavir-resistant mutants of human immunodeficiency virus type 1 protease and their implications in drug resistance in vivo (1997), Biochemistry, 36, 12364-12370.
[Clemente 2004] Clemente, J.C.; Moose, R.E.; Hemrajani, R.; Whitford, L.R.; Govindasamy, L.; Reutzel, R.; McKenna, R.; Agbandje-McKenna, M.; Goodenow, M.M.; Dunn, B.M. Comparing the accumulation of active- and nonactive-site mutations in the HIV-1 protease (2004), Biochemistry, 43, 12141-12151.
[Specker 2006] Specker, E.; Boettcher, J.; Brass, S.; Heine, A.; Lilie, H.; Schoop, A.; Mueller, G.; Griebenow, N.; Klebe, G. Unexpected novel binding mode of pyrrolidine-based aspartyl protease inhibitors: design, synthesis and crystal structure in complex with HIV protease (2006), ChemMedChem, 1, 106-117.
[Dunn 2004] Dunn, B.M. Human immunodeficiency virus 2 retropepsin (2004), Handbook of Proteolytic Enzymes (Barrett, A. J. ; Rowlings, N. D. ; Woessner, J. F. , eds. ), 1, 154-157.
[Skalova 2006] Skalova, T.; Dohnalek, J.; Duskova, J.; Petrokova, H.; Hradilek, M.; Soucek, M.; Konvalinka, J.; Hasek, J. HIV-1 protease mutations and inhibitor modifications monitored on a series of complexes. Structural basis for the effect of the A71V mutation on the active site (2006), J. Med. Chem., 49, 5777-5784.
[Tie 2004] Tie, Y.; Boross, P.I.; Wang, Y.F.; Gaddis, L.; Hussain, A.K.; Leshchenko, S.; Ghosh, A.K.; Louis, J.M.; Harrison, R.W.; Weber, I.T. High resolution crystal structures of HIV-1 protease with a potent non-peptide inhibitor (UIC-94017) active against multi-drug-resistant clinical strains (2004), J. Mol. Biol., 338, 341-352.
[Liu 2005] Liu, F.; Boross, P.I.; Wang, Y.F.; Tozser, J.; Louis, J.M.; Harrison, R.W.; Weber, I.T. Kinetic, stability, and structural changes in high-resolution crystal structures of HIV-1 protease with drug-resistant mutations L24I, I50V, and G73S (2005), J. Mol. Biol., 354, 789-800.
[Coman 2008] Coman, R.M.; Robbins, A.H.; Fernandez, M.A.; Gilliland, C.T.; Sochet, A.A.; Goodenow, M.M.; McKenna, R.; Dunn, B.M. The contribution of naturally occurring polymorphisms in altering the biochemical and structural characteristics of HIV-1 subtype C protease (2008), Biochemistry, 47, 731-743.
[Mimoto 2008] Mimoto, T.; Nojima, S.; Terashima, K.; Takaku, H.; Shintani, M.; Hayashi, H. Structure-activity relationships of novel HIV-1 protease inhibitors containing the 3-amino-2-chlorobenzoyl-allophenylnorstatine structure (2008), Bioorg. Med. Chem., 16, 1299-1308.
[Altman 2008a] Altman, M.D.; Ali, A.; Kumar Reddy, G.S.; Nalam, M.N.; Anjum, S.G.; Cao, H.; Chellappan, S.; Kairys, V.; Fernandes, M.X.; Gilson, M.K.; Schiffer, C.A.; Rana, T.M.; Tidor, B. HIV-1 protease inhibitors from inverse design in the substrate envelope exhibit subnanomolar binding to drug-resistant variants (2008), J. Am. Chem. Soc., 130, 6099-6113.
[Gohda 2006] Gohda, K. A quantitative structure-activity relationship study for structurally diverse HIV-1 protease inhibitors: Contribution of conformational flexibility to inhibitory activity (2006), J. Enzyme Inhib. Med. Chem., 21, 609-615.
[Clemente 2008] Clemente, J.C.; Robbins, A.; Grana, P.; Paleo, M.R.; Correa, J.F.; Villaverde, M.C.; Sardina, F.J.; Govindasamy, L.; Agbandje-McKenna, M.; McKenna, R.; Dunn, B.M.; Sussman, F. Design, synthesis, evaluation, and crystallographic-based structural studies of HIV-1 protease inhibitors with reduced response to the V82A mutation (2008), J. Med. Chem., 51, 852-860.
[Liu 2008] Liu, F.; Kovalevsky, A.Y.; Tie, Y.; Ghosh, A.K.; Harrison, R.W.; Weber, I.T. Effect of flap mutations on structure of HIV-1 protease and inhibition by saquinavir and darunavir (2008), J. Mol. Biol., 381, 102-115.
[Mosebi 2008] Mosebi, S.; Morris, L.; Dirr, H.W.; Sayed, Y. Active-site mutations in the South african human immunodeficiency virus type 1 subtype C protease have a significant impact on clinical inhibitor binding: kinetic and thermodynamic study (2008), J. Virol., 82, 11476-11479.
[Blackburn 2009] Blackburn, M.E.; Veloro, A.M.; Fanucci, G.E. Monitoring inhibitor-induced conformational population shifts in HIV-1 protease by pulsed EPR spectroscopy (2009), Biochemistry, 48, 8765-8767.
[Ghosh 2010] Ghosh, A.K.; Gemma, S.; Simoni, E.; Baldridge, A.; Walters, D.E.; Ide, K.; Tojo, Y.; Koh, Y.; Amano, M.; Mitsuya, H. Synthesis and biological evaluation of novel allophenylnorstatine-based HIV-1 protease inhibitors incorporating high affinity P2-ligands (2010), Bioorg. Med. Chem. Lett., 20, 1241-1246.
[Lu 2010] Lu, D.; Sham, Y.Y.; Vince, R. Design, asymmetric synthesis, and evaluation of pseudosymmetric sulfoximine inhibitors against HIV-1 protease (2010), Bioorg. Med. Chem., 18, 2037-2048.
[Ghosh 2009] Ghosh, A.K.; Leshchenko-Yashchuk, S.; Anderson, D.D.; Baldridge, A.; Noetzel, M.; Miller, H.B.; Tie, Y.; Wang, Y.F.; Koh, Y.; Weber, I.T.; Mitsuya, H. Design of HIV-1 protease inhibitors with pyrrolidinones and oxazolidinones as novel P1-ligands to enhance backbone-binding interactions with protease: synthesis, biological evaluation, and protein-ligand X-ray studies (2009), J. Med. Chem., 52, 3902-3914.
[Mahalingam 2010] Mahalingam, A.K.; Axelsson, L.; Ekegren, J.K.; Wannberg, J.; Kihlstroem, J.; Unge, T.; Wallberg, H.; Samuelsson, B.; Larhed, M.; Hallberg, A. HIV-1 protease inhibitors with a transition-state mimic comprising a tertiary alcohol: improved antiviral activity in cells (2010), J. Med. Chem., 53, 607-615.
[Khedkar 2010] Khedkar, V.M.; Ambre, P.K.; Verma, J.; Shaikh, M.S.; Pissurlenkar, R.R.; Coutinho, E.C. Molecular docking and 3D-QSAR studies of HIV-1 protease inhibitors (2010), J. Mol. Model., 16, 1251-1268.
[Nalam 2010] Nalam, M.N.; Ali, A.; Altman, M.D.; Reddy, G.S.; Chellappan, S.; Kairys, V.; Ozen, A.; Cao, H.; Gilson, M.K.; Tidor, B.; Rana, T.M.; Schiffer, C.A. Evaluating the substrate-envelope hypothesis: structural analysis of novel HIV-1 protease inhibitors designed to be robust against drug resistance (2010), J. Virol., 84, 5368-5378.
[Ali 2010] Ali, A.; Reddy, G.S.; Nalam, M.N.; Anjum, S.G.; Cao, H.; Schiffer, C.A.; Rana, T.M. Structure-based design, synthesis, and structure-activity relationship studies of HIV-1 protease inhibitors incorporating phenyloxazolidinones (2010), J. Med. Chem., 53, 7699-7708.
[Ghosh 2011] Ghosh, A.K.; Chapsal, B.D.; Baldridge, A.; Steffey, M.P.; Walters, D.E.; Koh, Y.; Amano, M.; Mitsuya, H. Design and synthesis of potent HIV-1 protease inhibitors incorporating hexahydrofuropyranol-derived high affinity P2 ligands: structure-activity studies and biological evaluation (2011), J. Med. Chem., 54, 622-634.
[Tie 2012] Tie, Y.; Wang, Y.F.; Boross, P.I.; Chiu, T.Y.; Ghosh, A.K.; Tozser, J.; Louis, J.M.; Harrison, R.W.; Weber, I.T. Critical differences in HIV-1 and HIV-2 protease specificity for clinical inhibitors (2012), Protein Sci., 21, 339-350.
[Gerlits 2017] Gerlits, O.; Keen, D.A.; Blakeley, M.P.; Louis, J.M.; Weber, I.T.; Kovalevsky, A. Room temperature neutron crystallography of drug resistant HIV-1 protease uncovers limitations of X-ray structural analysis at 100 K (2017), J. Med. Chem., 60, 2018-2025 .